Carbamoyl Phosphate Synthetase Deficiency
Source: PathBank, through Pathway Commons. Organism: Homo sapiens.
Pathway Commons derived these pairs by rule from the database's reactions. Any PMIDs belong to those reactions, and may not test the pair.

Network:
ARG1 catalyses a step that precedes the step catalysed by SLC25A15 [PMID 1008818, 2241902, 2515788, 7649538, 10369256, 12807890 and 3 more].
ASL catalyses a step that precedes the step catalysed by ARG1 [PMID 1008818, 2241902, 2263616, 2515788, 3463959, 6784763 and 5 more].
ASS1 catalyses a step that precedes the step catalysed by ASL [PMID 518841, 2263616, 6766737, 6784763, 9256435, 17496144 and 3 more].
CPS1 catalyses a step that precedes the step catalysed by OTC [PMID 893420, 3782067, 6249820, 6372096, 7248316, 10347186 and 3 more].
GLS2 catalyses a step that precedes the step catalysed by CPS1 [PMID 3214421, 6249820, 10620514, 11015561]; GLUD1 [PMID 429360, 3214421, 10620514, 11015561, 11903050, 12054821]; GOT2 [PMID 3214421, 4052435, 10620514, 11015561, 26902786, 31422819]; GPT2 [PMID 11863375, 17267261]; GPT [PMID 1931970, 17267261].
GLUD1 catalyses a step that precedes the step catalysed by CPS1, GPT, GPT2; GOT2 [PMID 429360, 4052435, 11903050, 12054821, 26902786, 31422819].
GOT2 catalyses a step that precedes the step catalysed by ASS1; GLUD1 [PMID 429360, 4052435, 11903050, 12054821, 26902786, 31422819]; GPT2 [PMID 4052435, 11863375, 17442055, 19360321, 21998747, 26902786 and 1 more]; GPT [PMID 1931970, 17442055, 21998747]; SLC25A12 [PMID 754189, 1973834, 3346220, 4052435, 6930651, 10369257 and 14 more].
GPT catalyses a step that precedes the step catalysed by GLUD1; GOT2 [PMID 1931970, 17442055, 21998747]; SLC1A4 [PMID 11863375, 14530974].
GPT2 catalyses a step that precedes the step catalysed by GLUD1; GOT2 [PMID 4052435, 11863375, 17442055, 19360321, 21998747, 26902786 and 1 more]; SLC1A4 [PMID 11863375, 14530974].
OTC catalyses a step that precedes the step catalysed by SLC25A15 [PMID 6372096, 10369256, 11237854, 12538786, 12807890, 12948741 and 1 more].
SLC1A4 catalyses a step that precedes the step catalysed by GLS2; GPT2 [PMID 11824937, 11863375, 14502423, 14530974]; GPT [PMID 1931970, 11824937, 11863375, 14502423, 14530974].
SLC25A12 catalyses a step that precedes the step catalysed by GLUD1; GOT2 [PMID 754189, 1973834, 3346220, 4052435, 6930651, 10369257 and 11 more]; GPT, GPT2 [PMID 11863375, 14598172].
SLC25A15 catalyses a step that precedes the step catalysed by ASS1 [PMID 518841, 10369256, 12807890, 12948741, 17496144, 18263583 and 2 more]; OTC [PMID 6372096, 10369256, 11237854, 12538786, 12807890, 12948741 and 1 more].
water is consumed under control of CPS1, GLS2, GLUD1.
Each of ATP, ammonia, carbon dioxide is consumed under control of CPS1.
(N(omega)-L-arginino)succinic acid is consumed under control of ASL.
Each of L-ornithine, carbamoyl phosphate is consumed under control of OTC.
NAD(+) is consumed under control of GLUD1.
L-glutamic acid is consumed under control of GLUD1, GOT2, GPT, GPT2.
L-citrulline is consumed under control of ASS1.
L-arginine is consumed under control of ARG1.
L-alanine is consumed under control of GPT, GPT2 [PMID 11863375].
L-aspartic acid is consumed under control of ASS1, GOT2.
L-glutamine is consumed under control of GLS2.
oxaloacetic acid is consumed under control of GOT2.
2-oxoglutaric acid is consumed under control of GOT2, GPT, GPT2.
pyruvic acid is consumed under control of GPT, GPT2.
water is used to produce 2-oxoglutaric acid, ADP, L-glutamic acid, NADH, ammonia, carbamoyl phosphate, phosphoric acid.
Each of ATP, ammonia, carbon dioxide is used to produce ADP, carbamoyl phosphate, phosphoric acid.
(N(omega)-L-arginino)succinic acid is used to produce L-arginine, fumaric acid.
Each of L-ornithine, carbamoyl phosphate is used to produce L-citrulline.
NAD(+) is used to produce 2-oxoglutaric acid, NADH, ammonia.
L-glutamic acid is used to produce 2-oxoglutaric acid, L-alanine, L-aspartic acid, NADH, ammonia.
L-citrulline is used to produce (N(omega)-L-arginino)succinic acid, adenosine 5'-monophosphate.
L-arginine is used to produce L-ornithine, urea.
L-alanine is used to produce L-glutamic acid, pyruvic acid.
L-aspartic acid is used to produce (N(omega)-L-arginino)succinic acid, L-glutamic acid, adenosine 5'-monophosphate, oxaloacetic acid.
L-glutamine is used to produce L-glutamic acid, ammonia.
oxaloacetic acid is used to produce 2-oxoglutaric acid, L-aspartic acid.
2-oxoglutaric acid is used to produce L-glutamic acid, oxaloacetic acid, pyruvic acid.
pyruvic acid is used to produce 2-oxoglutaric acid, L-alanine.
ARG1 controls production of L-ornithine; urea [PMID 1008818, 2241902, 2515788, 7649538, 16141327].
ASL controls production of L-arginine, fumaric acid.
ASS1 controls production of (N(omega)-L-arginino)succinic acid, adenosine 5'-monophosphate.
CPS1 controls production of ADP, carbamoyl phosphate, phosphoric acid.
GLS2 controls production of L-glutamic acid; ammonia [PMID 17267261].
GLUD1 controls production of 2-oxoglutaric acid, NADH, ammonia.
GOT2 controls production of 2-oxoglutaric acid, L-aspartic acid, L-glutamic acid, oxaloacetic acid.
Each of GPT, GPT2 controls production of 2-oxoglutaric acid, L-glutamic acid, pyruvic acid; L-alanine [PMID 11863375].
OTC controls production of L-citrulline [PMID 6372096, 12538786].
water reacts with ATP, L-glutamic acid, L-glutamine, NAD(+), ammonia; carbon dioxide [PMID 7011879, 7574487, 7672338, 10677517, 10938543, 11101628 and 10 more].
ATP reacts with ammonia, carbon dioxide.
L-ornithine reacts with carbamoyl phosphate.
NAD(+) reacts with L-glutamic acid.
L-glutamic acid reacts with oxaloacetic acid, pyruvic acid.
ammonia reacts with carbon dioxide.
L-citrulline reacts with L-aspartic acid.
Each of L-alanine, L-aspartic acid reacts with 2-oxoglutaric acid.
SLC1A4 controls transport of the chemical L-alanine [PMID 14502423, 14530974].
SLC1A5 controls transport of the chemical L-glutamine [PMID 14530974].
SLC25A12 controls transport of the chemical L-aspartic acid, L-glutamic acid.
SLC25A15 controls transport of the chemical L-ornithine; L-citrulline [PMID 14598172].

Genes (14): ARG1, ASL, ASS1, CPS1, GLS2, GLUD1, GOT2, GPT, GPT2, OTC, SLC1A4, SLC1A5, SLC25A12, SLC25A15
Small molecules (23): (N(omega)-L-arginino)succinic acid; 2-oxoglutaric acid; ADP; ATP; L-alanine; L-arginine; L-aspartic acid; L-citrulline; L-glutamic acid; L-glutamine; L-ornithine; NAD(+); NADH; adenosine 5'-monophosphate; ammonia; carbamoyl phosphate; carbon dioxide; fumaric acid; oxaloacetic acid; phosphoric acid; pyruvic acid; urea; water